MNXR146145: Phosphatidylserine decarboxylase (n-C16:0)

Reaction: CO2 + 1,2-dihexadecanoyl-sn-glycero-3-phosphoethanolamine = phosphatidylserine dihexadecanoyl
Not balanced or not checked.
Compounds:
- CO2 (MNXM13; chebi:16526), CO2, charge 0, SMILES O=C=O
- 1,2-dihexadecanoyl-sn-glycero-3-phosphoethanolamine (MNXM32178; chebi:73005), C37H74NO8P, charge 0, SMILES CCCCCCCCCCCCCCCC(=O)OC[C@H](COP(=O)([O-])OCC[NH3+])OC(=O)CCCCCCCCCCCCCCC
- phosphatidylserine dihexadecanoyl (MNXM734049; seedM:cpd15555)
EC numbers: 4.1.1.65 (phosphatidylserine decarboxylase)

The same reaction in each source database:
- ModelSEED rxn09200 (Phosphatidylserine decarboxylase (n-C16:0); PSD160): 2 H+ + phosphatidylserine dihexadecanoyl = CO2 + phosphatidylethanolamine dihexadecanoyl
